RbkR regulon
Ferroplasma acidarmanus fer1, RegPrecise 3

Biological process: Riboflavin biosynthesis
Effector: Flavin mononucleotide
Regulator family: [Other]
Regulog: RbkR - Thermoplasmatales
Regulator type: Transcription factor
Size: 6 genes in 4 operons
Method: comparative genomics reconstruction; positions are relative to the first gene's start codon

Regulated operons:
- arfC. Site: TAACTCATAATTAGGTAA at -56 (score 5.2). Genes: arfC (Faci_03000281): 2,5-diamino-6-ribosylamino-4(3H)-pyrimidinone 5'-phosphate reductase.
- pyrD. Site: TTACCTAATTATGAGTTA at -48 (score 5.2). Genes: pyrD (Faci_03000280): Pyrimidine deaminase archaeal predicted (EC 3.5.4.26).
- ribB-ribE-ribH. Site: TAACTCATTTATAAGTAT at -56 (score 5.5). Genes: ribB (Faci_03000282): 3,4-dihydroxy-2-butanone 4-phosphate synthase; ribE (Faci_03000283): Riboflavin synthase archaeal (EC 2.5.1.9); ribH (Faci_03000284): 6,7-dimethyl-8-ribityllumazine synthase (EC 2.5.1.9).
- ribT. Site: ATACTTAATTTTAAGTAA at -58 (score 5.5). Genes: ribT (Faci_03001175): Predicted riboflavin transporter.
